# ATP synthase (UniProt Q862C2, BMDBP00735)

Organism: Bos taurus
Type: enzyme
General function: Energy production and conversion

## Associated metabolites
Hydrogen